# C1y-C2y:*-*:C1x+C4a+C5x-C1x+C2b+C5x; C4a-C2b:O4a+*-*+C2b:C1y-C2y
KEGG reaction class RC01410 (atom-type changes at the reaction centre, the different atoms and the matched atoms)

Substrate-product pairs:
2-Hydroxy-4-(1-oxo-1,3-dihydro-2H-inden-2-ylidene)-but-2-enoic acid / 2-Formyl-1-indanone

Reactions:
2-Hydroxy-4-(1-oxo-1,3-dihydro-2H-inden-2-ylidene)-but-2-enoic acid + H2O <=> 2-Formyl-1-indanone + Pyruvate (R05538)

Pathways:
Polycyclic aromatic hydrocarbon degradation (rn00624)
Microbial metabolism in diverse environments (rn01120)
